Pathway: L-lysine biosynthesis via DAP pathway
Organism: Prochlorococcus marinus (strain MIT 9301)

Class: Amino-acid biosynthesis

Sub-pathway: (S)-tetrahydrodipicolinate from L-aspartate
Step 3 of 4: 4-hydroxy-tetrahydrodipicolinate synthase, gene dapA (P9301_18431), UniProt A3PFE1, EC 4.3.3.7
  L-aspartate 4-semialdehyde + pyruvate = (2S,4S)-4-hydroxy-2,3,4,5-tetrahydrodipicolinate + H2O + H(+) [RHEA:34171]
  Location: Cytoplasm
  Function: Catalyzes the condensation of (S)-aspartate-beta-semialdehyde [(S)-ASA] and pyruvate to 4-hydroxy-tetrahydrodipicolinate (HTPA).
  Evidence for the pathway: by sequence model

Sub-pathway: LL-2,6-diaminopimelate from (S)-tetrahydrodipicolinate (aminotransferase route)
Step 1 of 1: LL-diaminopimelate aminotransferase, gene dapL (P9301_16911), UniProt A3PEY9, EC 2.6.1.83
  (2S,6S)-2,6-diaminopimelate + 2-oxoglutarate = (S)-2,3,4,5-tetrahydrodipicolinate + L-glutamate + H2O + H(+) [RHEA:23988]
  Cofactors: pyridoxal 5'-phosphate
  Function: Involved in the synthesis of meso-diaminopimelate (m-DAP or DL-DAP), required for both lysine and peptidoglycan biosynthesis. Catalyzes the direct conversion of tetrahydrodipicolinate to LL-diaminopimelate.
  Evidence for the pathway: by sequence model
